a long-chain fatty acyl-AMP + holo-[ACP] = a long-chain fatty acyl-[ACP] + AMP + H(+)
Rhea reaction RHEA:63632

Left side:
- a long-chain fatty acyl-AMP [long-chain fatty acyl-AMP(1−)]: CHEBI:136562; formula C11H12N5O8PR, charge -1; SMILES *C(=O)OP(=O)([O-])OC[C@H]1O[C@@H](n2cnc3c(N)ncnc32)[C@H](O)[C@@H]1O
- holo-[ACP]: GENERIC:9685; reactive part O-(pantetheine-4'-phosphoryl)-L-serine residue (CHEBI:64479)
Right side:
- a long-chain fatty acyl-[ACP]: GENERIC:12682; reactive part O-(S-[long-chain fatty acyl]pantetheine-4'-phosphoryl)serine residue (CHEBI:133243)
- AMP [adenosine 5'-monophosphate(2−)]: CHEBI:456215; formula C10H12N5O7P, charge -2; SMILES Nc1ncnc2c1ncn2[C@@H]1O[C@H](COP(=O)([O-])[O-])[C@@H](O)[C@H]1O
- H(+) [hydron]: CHEBI:15378; formula H, charge 1; SMILES [H+]
Reaction SMILES (left to right): *C(=O)OP(=O)([O-])OC[C@H]1O[C@@H](N2/C=N\C3=C2N=CN=C3N)[C@H](O)[C@@H]1O.*N[C@@H](COP(=O)([O-])OCC(C)(C)[C@@H](O)C(=O)NCCC(=O)NCCS)C(*)=O>>*N[C@@H](COP(=O)([O-])OCC(C)(C)[C@@H](O)C(=O)NCCC(=O)NCCSC(*)=O)C(*)=O.NC1=NC=NC2=C1N=CN2[C@@H]1O[C@H](COP(=O)([O-])[O-])[C@@H](O)[C@H]1O.[H+]
Status: approved, chemically balanced.
General form of 3 reaction(s):
- holo-[mycocerosate synthase] + a long-chain fatty acyl-AMP = a long-chain fatty acyl-[mycocerosate synthase] + AMP + H(+) (RHEA:52340)
- hexadecanoyl-AMP + holo-[ACP] = hexadecanoyl-[ACP] + AMP + H(+) (RHEA:63624)
- tetradecanoyl-AMP + holo-[ACP] = tetradecanoyl-[ACP] + AMP + H(+) (RHEA:64892)

Enzymes curated in Swiss-Prot (2 proteins, 2 organisms):
- Mycobacterium tuberculosis (strain ATCC 25618 / H37Rv): fadD10, Medium/long-chain-fatty-acid--[acyl-carrier-protein] ligase FadD10 (P9WQ55; physiological direction left-to-right; curator inference; PMID:22451903, PMID:23625916)
- Mycobacterium tuberculosis (strain CDC 1551 / Oshkosh): fadD10, Medium/long-chain-fatty-acid--[acyl-carrier-protein] ligase FadD10 (P9WQ54; physiological direction left-to-right; by similarity)
